MNXR187710: reaction in the MetaNetX namespace

Reaction: H(+) [side 1] + ADP [side 1] + Alkanesulfonate [side 1] + phosphate [side 1] = ATP [side 1] + Alkanesulfonate [side 2] + H2O [side 1]
Mass and charge balanced. Transport between compartments.
Compounds:
- H(+) (MNXM1; mnx:PROTON), H, charge 1, SMILES [H+]
- ADP (MNXM40333; chebi:456216), C10H12N5O10P2, charge -3, SMILES NC1=NC=NC2=C1N=CN2[C@@H]1O[C@H](COP(=O)([O-])OP(=O)([O-])[O-])[C@@H](O)[C@H]1O
- Alkanesulfonate (MNXM729200; seedM:cpd14478), CH2O3S*, charge -1, SMILES [*]C([H])([H])S(=O)(=O)[O-]
- phosphate (MNXM9; chebi:43474), HO4P, charge -2, SMILES [H]OP(=O)([O-])[O-]
- ATP (MNXM3; chebi:30616), C10H12N5O13P3, charge -4, SMILES NC1=NC=NC2=C1N=CN2[C@@H]1O[C@H](COP(=O)([O-])OP(=O)([O-])OP(=O)([O-])[O-])[C@@H](O)[C@H]1O
- H2O (WATER; mnx:WATER), H2O, charge 0, SMILES [H]O[H]
EC numbers: 7.6.2.o

The same reaction in each source database:
- ModelSEED rxn47910: H2O [inside] + ATP [inside] + Alkanesulfonate [outside] = ADP [inside] + Phosphate [inside] + H+ [inside] + Alkanesulfonate [inside]
